CMP-N-acetylneuraminate <=> Colominic acid(non-reducing N- or O-acylneuraminyl residue)
KEGG reaction R01119

Equation
CMP-N-acetylneuraminate <=> Colominic acid(non-reducing N- or O-acylneuraminyl residue)

Compounds
- CMP-N-acetylneuraminate (C00128, C20H31N4O16P)
- Colominic acid(non-reducing N- or O-acylneuraminyl residue) (C04799, (C22H34N2O16)n)

Comment
- incomplete reaction
